MNXR151631: 2-oxo-5-methyl-cis-muconate carboxy-lyase

Reaction: 2-Hydroxy-cis-hex-2,4-dienoate + CO2 = 2-Oxo-5-methyl-cis-muconate
Mass and charge balanced.
EC numbers: 4.1.1.77 (2-oxo-3-hexenedioate decarboxylase)

The same reaction in each source database:
- KEGG R05374 (2-oxo-5-methyl-cis-muconate carboxy-lyase): 2-Oxo-5-methyl-cis-muconate <=> 2-Hydroxy-cis-hex-2,4-dienoate + CO2
